Pathway figure: Modes of mitochondria-associated ubiquitination and degradation
Paper: Ubiquitination of Intramitochondrial Proteins: Implications for Metabolic Adaptability. Prasad Sulkshane, et al. Biomolecules. 2020 Nov;10(11):1559. PMC7697252, Figure 2

Caption: Modes of mitochondria-associated ubiquitination and degradation. The mitoCPR pathway entails that stress-induced impaired mitochondrial protein import leads to localization of a protein Cis1 at the TOM complex through its interaction with TOM70. Cis1 further recruits the AAA ATPase Msp1 at the TOM complex which extracts the ubiquitinated protein and subject it to the proteasome. The “MitoTAD” pathway constitutively performs surveillance of the import channel, clearing any blockade through association of a protein Ubx2 with TOM. The retrotranslocation pathway involves export of unfolded intramitochondrial proteins to the cytosol for their ubiquitin-dependent proteasomal degradation. The OMM resident E3 ligase MARCH5 constitutively ubiquitinates the incoming precursor proteins whereas the deubiquitinase USP30 removes the ubiquitin, thereby facilitating the mitochondrial protein import.
